Relations of Homo sapiens ADCY2 in Comparative Toxicogenomics Database, through Pathway Commons
Gene-to-gene relations here were derived automatically, often by joining two papers through a shared chemical. They need not mean that one gene acts on the other.

ADCY2 has its expression controlled by NOG [PMID 27188386].
ADCY2 is affected by Aflatoxin B2 alpha [PMID 30157460]; Arsenic [PMID 25304211]; Selenium [PMID 19244175]; Vitamin E [PMID 19244175]; acrylamide [PMID 28959563, 32763439]; aflatoxin B1 [PMID 30157460]; amphotericin B [PMID 28534445]; benzo[a]pyrene [PMID 27901495]; benzo[e]pyrene [PMID 30157460]; bisphenol A [PMID 26141625, 27685785]; clothianidin [PMID 31626844]; dorsomorphin [PMID 27188386]; entinostat [PMID 26272509, 27188386]; fonofos [PMID 22847954]; lead(0) [PMID 28903495]; mercury dibromide [PMID 26272509, 27188386]; methapyrilene [PMID 30157460]; methyl methanesulfonate [PMID 23649840]; nickel atom [PMID 24768652, 25583101]; parathion [PMID 22847954]; pesticide [PMID 28396702]; phenylmercury acetate [PMID 26272509, 27188386]; sodium arsenite [PMID 21925251]; sunitinib [PMID 31533062]; terbufos [PMID 22847954].
ADCY2 is affected by triclosan [PMID 30510588]; valproic acid [PMID 23179753, 24383497, 25979313, 26272509, 27188386]; vorinostat [PMID 27188386].